A compound

[Properties]
* Formula: C19H20N2O3
* Exact mass: 324.1474
* Mol weight: 324.3737

Name of this compound: Oxyphenbutazone
KEGG compound C19494

[Comment]
* Same as: D08324

[Cross-references]
* CAS: 129-20-4
* PubChem: 124490166
* ChEBI: 76258
